Compound: 17beta-Hydroxyestr-5(10)-en-3-one
KEGG compound C15257
Also called: Prenortestosterone

Properties:
* Formula: C18H26O2
* Exact mass: 274.1933
* Mol weight: 274.3978

Cross-references:
* PubChem: 17396254
* ChEBI: 79759
* NIKKAJI: J554.834I
